EC 1.4.3.3: D-amino-acid oxidase (BRENDA) (part 18 of 19)
Reaction: a D-amino acid + H2O + O2 = a 2-oxo carboxylate + NH3 + H2O2

Renaturation:
- holo- and apoprotein samples of hDAAO are incubated for 60 min at 15°C in a buffer containing different concentrations of urea, 0-6 M, and then refolded by 10fold dilution in 50 mM sodium diphosphate, pH 8.0, 5% glycerol and 15°C, in the presence of a 10fold molar excess of FAD. Chemical denaturation of hDAAO holoenzyme is partially reversible, 50% of the initial activity is recovered starting with the refolding from 4 M urea-denatured holoprotein, while the refolding of apoprotein is largely irreversible even at 2 M urea , 15-20% of recovery of enzymatic activity versus 90-100% for the holoenzyme and even in the presence of the cofactor; Homo sapiens [Caldinelli 2009]
- renaturation studies of free and immobilized enzyme; Sus scrofa [Carrera 1983]

Application:
- analysis (determination of D-amino acids); Sus scrofa [Bakke 2004]
- analysis (genotyping method development for establishing various pathologic-model animals under the complete care of their intrinsic DAO activity, which are useful for the screening of D-amino acids having physiological activity and/or diagnostic value); Mus musculus [Tojo 2009]
- analysis (protocols for a variety of direct assays based on the determination of molecular oxygen consumption, reduction of alternative electron acceptors, or alpha-keto acid production, of coupled assays to detect the hydrogen peroxide or the ammonium production, and an indirect assay of the alpha-keto acid production based on a chemical derivatization); Rhodotorula toruloides, Homo sapiens [Rosini 2017]
- analysis (the enzyme is useful as a model FAD-containing protein); Sus scrofa [Khoronenkova 2008b]
- biotechnology (DAAO can be used to synthesize cephalosporin antibiotics); Trigonopsis variabilis [Khoronenkova 2008a]
- biotechnology (the biotechnological applications of the enzyme range from biocatalysis to convert cephalosporin C into 7-amino cephalosporanic acid to gene therapy for tumor treatment); Trigonopsis variabilis, [Candida] boidinii, Rubrobacter xylanophilus, Mycobacterium leprae, Glutamicibacter protophormiae, Fusarium solani, Rhodotorula toruloides [Pollegioni 2008]
- biotechnology (the enzyme is used as a biocatalyst in cephalosporin C conversion on industrial scale); Trigonopsis variabilis [Abad 2010]
- diagnostics (th enzyme is useful for measurement of D-serine contents in the brain via an implantable D-serine biosensor for in vivo monitoring); Rattus norvegicus [Zain 2010]
- drug development (the enzyme is a drug target in schizophrenia); Homo sapiens [Williams 2009]
- drug development (the enzyme is a potential therapeutic target for schizophrenia treatment); Homo sapiens [Ono 2009]
- drug development (the enzyme is a target in schizophrenia treatment); Homo sapiens [Abou El-Magd 2009]
- industry (the enzyme is used as a biocatalyst for resolving racemic amino acid mixtures, as a tool for biosensing, and as a mechanism of herbicide resistance); Rhodotorula toruloides, Glutamicibacter protophormiae [Pollegioni 2011]
- medicine (D-serine availability in the nervous system may be altered in schizophrenia because of increased D-amino acid degradation by DAAO); Homo sapiens [Madeira 2008]
- medicine (human gene therapy); Rhodotorula toruloides, Trigonopsis variabilis [Pollegioni 2000, Pilone 2000]
- medicine (involvement of DAO (and the interacting gene DAO activator) with a cluster of symptoms involving guilt, anxiety and depression in schizophrenia patients); Homo sapiens [Corvin 2007b]
- medicine (polyethylene glycol-conjugated D-amino acid oxidase exhibits potent antitumor activity by generating toxic reactive oxygen species, namely oxidation therapy, subsequently shows remarkable antitumor effect on murine sarcoma 180 solid tumor); Sus scrofa [Fang 2008]
- medicine (potential in vivo applicability of this evolved mutant DAAO, with increased activity at low O2 and D-Ala concentrations and a 10fold lower Km for O2, for tumor therapy); Rhodotorula toruloides [Rosini 2009]
- medicine (the enzyme inhibition might have an therapeutic effect in schizophrenia treatment); Homo sapiens [Verrall 2009]
- medicine (the enzyme is a potential valuable tool for cancer treatments that exploit the production of H2O2); Homo sapiens, Rhodotorula toruloides [Pollegioni 2011]
- medicine (the purified recombinant or native enzyme is used in therapeutic treatment of cancer combined with injection of D-proline. The enzyme is a target in the development of medical treatment for neurodegeneration and cancer); Homo sapiens [Khoronenkova 2008b]
- pharmacology (co-administration of the enzyme inhibitor 5-chloro-benzo[d]isoxazol-3-ol significantly enhances the efficacy of D-serine in attenuating prepulse inhibition deficits by administration of dizocilpine, an NMDA receptor antagonist. Therefore, co-administration of D-serine and a DAAO inhibitor has therapeutic potential for the treatment of schizophrenia); Homo sapiens [Hashimoto 2009]
- pharmacology (diminished DAO activity and elevations in D-serine may serve as an effective therapeutic intervention for the treatment of psychiatric symptoms); Mus musculus [Labrie 2009a]
- synthesis (faster substrate turnover, reduced glutaryl-7-aminocephalosporanic acid inhibition and improved thermostability of the F54Y mutant compared to the wild-type enzyme render it a useful candidate in industrial production of semi-synthetic cephems); Trigonopsis variabilis [Wong 2010]
- synthesis (immobilization of Trigonopsis variabilis D-amino acid oxidase on solid support is the key to a reasonably stable performance of this enzyme in the industrial process for the conversion of cephalosporin C as well as in other biocatalytic applications); Trigonopsis variabilis [Dib 2008]
- synthesis (intracellular production of HDAO under P(GAP), followed by affinity purification and immobilization on oxirane resin, may serve as an effective process for the manufacture of immobilized DAO for industrial application); Trigonopsis variabilis [Zheng 2006]
- synthesis (oxidation of cephalosporin C in the two-step formation of 7-aminocephalosporanic acid); Rhodotorula toruloides, Trigonopsis variabilis [Pollegioni 2000, Pilone 2000]
- synthesis (pig kidney enzyme is used to make L-pipecolic acid from a racemic mixture via D-isomer oxidation); Sus scrofa [Khoronenkova 2008b]
- synthesis (production of alpha-ketoadipinyl-7-aminocephalosporanic acid); Trigonopsis variabilis [Verweij 1993]
- synthesis (the enzyme is used to develop biocatalysts for the production of 7-aminocephalosporanic acid from the natural antibiotic cephalosporin C, and to produce optically active L-methionine from D-amino acid with the yield of 100% in a cascade system of four enzymes, or to produce phenyl pyruvate from D-phenylalanine with the yield of 99%); Trigonopsis variabilis [Khoronenkova 2008b]
- synthesis (the enzyme is used to produce phenyl pyruvate from D-phenylalanine with the yield of 99%); Rhodotorula toruloides [Khoronenkova 2008b]
- synthesis (the enzyme might be useful as a biocatalyst for industrial applications and for therapeutic treatments, mechanism of this DAAO variant and on its cytotoxicity towards various mammalian cancer cell lines, overview); Rhodotorula toruloides [Rosini 2009]
- synthesis (use of mutant Y228L/R283G for the deracemization of racemic(RS)-1-phenylethan-1-amine with NaBH4 to produce (1S)-1-phenylethan-1-amine with an enantiomeric excess of 99%); Sus scrofa [Yasukawa 2020]

Names used:
- chDAO; Cyprinus carpio [Sarower 2005]
- D-AAO; Pagrus major, Scomber japonicus, Cyprinus carpio, Oncorhynchus mykiss, Oncorhynchus keta, Sardinops melanostictus, Paralichthys olivaceus, Lateolabrax japonicus, Trachurus japonicus, Oncorhynchus masou, Plecoglossus altivelis, Evynnis tumifrons, Cololabis saira, Thamnaconus tessellatus, Verasper variegatus, Pseudopleuronectes yokohamae, Chaunax fimbriatus, Glutamicibacter protophormiae, Mus musculus [Sarower 2003b, Geueke 2007, Notarangelo 2015]
- D-amino acid oxidase; Trigonopsis variabilis, Gallus gallus, Rattus norvegicus, Homo sapiens, Sus scrofa, Rhodotorula toruloides, Komagataella pastoris, Glutamicibacter protophormiae, [Candida] boidinii, Rubrobacter xylanophilus, Mycobacterium leprae, Fusarium solani, Chlorella vulgaris, Mus musculus, Cyprinus carpio, Danio rerio, Xenopus laevis, Schizosaccharomyces pombe [Dib 2007, Tanaka 2007, Verrall 2007, Hashimoto 2007, Corvin 2007a, Khoronenkova 2008a, Pernot 2008, Halvey 2007, Tan 2007, Geueke 2007, Pollegioni 2008, Kawazoe 2007a, Nidetzky 2007, Arroyo 2007, Boselli 2007, Sparey 2008, Nahalka 2008, Kim 2008, Wang 2008a, Wang 2008b, Pollegioni 2007a, Kawazoe 2007b, Pollegioni 2007b, Adage 2008, Chen 2007]
- D-amino acid oxidase; further papers [Fang 2008, Sacchi 2008, Kuan 2008, Rosini 2008, Iwana 2008, Ferraris 2008, Caligiuri 2008, Yoshikawa 2008, Corvin 2007b, Madeira 2008, Liu 2008, Williams 2009, Tan 2011, Sacchi 2012, Miyoshi 2012, Komarova 2012, Raje 2013, Soma 2013, Kopf 2011, Frattini 2011, Hondo 2013, Gisby 2012, Hou 2013, Pollegioni 2011]
- D-amino-acid-oxidase; Homo sapiens [Wirgenes 2009]
- DAAO; Rhodotorula toruloides, Sus scrofa, Candida parapsilosis, Fusarium oxysporum, Trigonopsis variabilis, Acrostalagmus luteoalbus, [Candida] boidinii, Rattus norvegicus, Homo sapiens, Komagataella pastoris, Rubrobacter xylanophilus, Mycobacterium leprae, Glutamicibacter protophormiae, Fusarium solani, Chlorella vulgaris, Mus musculus, Cyprinus carpio, Zea mays, Caenorhabditis elegans, Schizosaccharomyces pombe, uncultured bacterium, Bradyrhizobium japonicum [Sacchi 2002, Tishkov 2005, Pollegioni 2004, Pollegioni 2003, Molla 2003, Slavica 2005, Wu 2006, Caldinelli 2006, Verrall 2007, Khoronenkova 2008a, Pernot 2008, Halvey 2007, Tan 2007, Pollegioni 2008, Arroyo 2007, Boselli 2007, Kim 2008, Wang 2008a, Pollegioni 2007a, Pollegioni 2007b, Hashimoto 2008, Adage 2008, Sacchi 2008, Rosini 2008, Ferraris 2008]
- DAAO; further papers [Caligiuri 2008, Madeira 2008, Mora 2009, Liu 2008, Williams 2009, Khoronenkova 2008b, Gholizadeh 2009, Hashimoto 2009, Kim 2009, Nguyen 2009, Rosini 2009, Duplantier 2009, Habl 2009, Smith 2009, Romano 2009, Caldinelli 2009, Katane 2010b, Saam 2010, Wong 2010, Caldinelli 2010, Tan 2011, Sacchi 2012, Komarova 2012, Raje 2013, Kopf 2011]
- DAAO; further papers [Frattini 2011, Hondo 2013, Gisby 2012, Hou 2013, Pollegioni 2011, Ou 2015, Luks 2017, Sacchi 2013, Hin 2016, Xie 2016, Du 2015, Hopkins 2013, Hin 2015, Han 2015, Liu 2017, Jiang 2017, Rosini 2017]
- DAMOX; Trigonopsis variabilis [Slavica 2005]

References:
[Sacchi 2002] Sacchi, S.; Lorenzi, S.; Molla, G.; Pilone, M.S.; Rossetti, C.; Pollegioni, L. Engineering the substrate specificity of D-amino-acid oxidase (2002), J. Biol. Chem., 277, 27510-27516.
[Carrera 1983] Carrera, G.; Pasta, P.; Curti, B. Renaturation studies of free and immobilized D-amino-acid oxidase (1983), Biochim. Biophys. Acta, 745, 181-188.
[Pollegioni 2000] Pollegioni, L.; Porrini, D.; Molla, G.; Pilone, M.S. Redox potentials and their pH dependence of D-amino-acid oxidase of Rhodotorula gracilis and Trigonopsis variabilis (2000), Eur. J. Biochem., 267, 6624-6632.
[Pilone 2000] Pilone, M.S. D-Amino acid oxidase: new findings (2000), Cell. Mol. Life Sci., 57, 1732-1747.
[Bakke 2004] Bakke, M.; Kajiyama, N. Improvement in thermal stability and substrate binding of pig kidney D-amino acid oxidase by chemical modification (2004), Appl. Biochem. Biotechnol., 112, 123-131.
[Tishkov 2005] Tishkov, V.I.; Khoronenkova, S.V. D-Amino acid oxidase: structure, catalytic mechanism, and practical application (2005), Biochemistry, 70, 40-54.
[Pollegioni 2004] Pollegioni, L.; Caldinelli, L.; Molla, G.; Sacchi, S.; Pilone, M.S. Catalytic properties of D-amino acid oxidase in cephalosporin C bioconversion: a comparison between proteins from different sources (2004), Biotechnol. Prog., 20, 467-473.
[Sarower 2005] Sarower, M.G.; Okada, S.; Abe, H. Catalytic and structural characteristics of carp hepatopancreas D-amino acid oxidase expressed in Escherichia coli (2005), Comp. Biochem. Physiol. B, 140, 417-425.
[Sarower 2003b] Sarower, M.G.; Matsui, T.; Abe, H. Distribution and characteristics of D-amino acid and D-aspartate oxidases in fish tissues (2003), J. Exp. Zool. A, 295, 151-159.
[Pollegioni 2003] Pollegioni, L.; Iametti, S.; Fessas, D.; Caldinelli, L.; Piubelli, L.; Barbiroli, A.; Pilone, M.S.; Bonomi, F. Contribution of the dimeric state to the thermal stability of the flavoprotein D-amino acid oxidase (2003), Protein Sci., 12, 1018-1029.
[Molla 2003] Molla, G.; Motteran, L.; Piubelli, L.; Pilone, M.S.; Pollegioni, L. Regulation of D-amino acid oxidase expression in the yeast Rhodotorula gracilis (2003), Yeast, 20, 1061-1069.
[Verweij 1993] Verweij, J.; Vroom, E.D. Industrial transformation of penicillins and cephalosporins (1993), Rec. Trav. Chim. Pays-Bas, 112, 66-81.
[Slavica 2005] Slavica, A.; Dib, I.; Nidetzky, B. Single-site oxidation, cysteine 108 to cysteine sulfinic acid, in D-amino acid oxidase from Trigonopsis variabilis and its structural and functional consequences (2005), Appl. Environ. Microbiol., 71, 8061-8068.
[Dib 2007] Dib, I.; Stanzer, D.; Nidetzky, B. Trigonopsis variabilis D-amino aacid oxidase: control of protein quality and opportunities for biocatalysis through production in Escherichia coli (2007), Appl. Environ. Microbiol., 73, 331-333.
[Zheng 2006] Zheng, H.; Wang, X.; Chen, J.; Zhu, K.; Zhao, Y.; Yang, Y.; Yang, S.; Jiang, W. Expression, purification, and immobilization of His-tagged D-amino acid oxidase of Trigonopsis variabilis in Pichia pastoris (2006), Appl. Microbiol. Biotechnol., 70, 683-689.
[Wu 2006] Wu, M.; Zhou, X.J.; Konno, R.; Wang, Y.X. D-dopa is unidirectionally converted to L-dopa by D-amino acid oxidase, followed by dopa transaminase (2006), Clin. Exp. Pharmacol. Physiol., 33, 1042-1046.
[Caldinelli 2006] Caldinelli, L.; Molla, G.; Pilone, M.S.; Pollegioni, L. Tryptophan 243 affects interprotein contacts, cofactor binding and stability in D-amino acid oxidase from Rhodotorula gracilis (2006), FEBS J., 273, 504-512.
[Tanaka 2007] Tanaka, H.; Yamamoto, A.; Ishida, T.; Horiike, K. Simultaneous measurement of D-serine dehydratase and d-amino acid oxidase activities by the detection of 2-oxo-acid formation with reverse-phase high-performance liquid chromatography (2007), Anal. Biochem., 362, 83-88.
[Verrall 2007] Verrall, L.; Walker, M.; Rawlings, N.; Benzel, I.; Kew, J.N.; Harrison, P.J.; Burnet, P.W. D-Amino acid oxidase and serine racemase in human brain: normal distribution and altered expression in schizophrenia (2007), Eur. J. Neurosci., 26, 1657-1669.
[Hashimoto 2007] Hashimoto, A.; Yoshikawa, M.; Andoh, H.; Yano, H.; Matsumoto, H.; Kawaguchi, M.; Oka, T.; Kobayashi, H. Effects of MK-801 on the expression of serine racemase and D-amino acid oxidase mRNAs and on the D-serine levels in rat brain (2007), Eur. J. Pharmacol., 555, 17-22.
[Corvin 2007a] Corvin, A.; McGhee, K.A.; Murphy, K.; Donohoe, G.; Nangle, J.M.; Schwaiger, S.; Kenny, N.; Clarke, S.; Meagher, D.; Quinn, J.; Scully, P.; Baldwin, P.; Browne, D.; Walsh, C.; Waddington, J.L.; Morris, D.W.; Gill, M. Evidence for association and epistasis at the DAOA/G30 and D-amino acid oxidase loci in an Irish schizophrenia sample (2007), Am. J. Med. Genet. B Neuropsychiatr. Genet., 144B, 949-953.
[Khoronenkova 2008a] Khoronenkova, S.V.; Tishkov, V.I. High-throughput screening assay for D-amino acid oxidase (2008), Anal. Biochem., 374, 405-410.
[Pernot 2008] Pernot, P.; Mothet, J.P.; Schuvailo, O.; Soldatkin, A.; Pollegioni, L.; Pilone, M.; Adeline, M.T.; Cespuglio, R.; Marinesco, S. Characterization of a yeast D-amino acid oxidase microbiosensor for D-serine detection in the central nervous system (2008), Anal. Chem., 80, 1589-1597.
[Halvey 2007] Halvey, P.J.; Hansen, J.M.; Johnson, J.M.; Go, Y.M.; Samali, A.; Jones, D.P. Selective oxidative stress in cell nuclei by nuclear-targeted D-amino acid oxidase (2007), Antioxid. Redox Signal., 9, 807-816.
[Tan 2007] Tan, Q.; Song, Q.; Zhang, Y.; Wei, D. Characterization and application of D-amino acid oxidase and catalase within permeabilized Pichia pastoris cells in bioconversions (2007), Appl. Biochem. Biotechnol., 136, 279-289.
[Geueke 2007] Geueke, B.; Weckbecker, A.; Hummel, W. Overproduction and characterization of a recombinant D-amino acid oxidase from Arthrobacter protophormiae (2007), Appl. Microbiol. Biotechnol., 74, 1240-1247.
[Pollegioni 2008] Pollegioni, L.; Molla, G.; Sacchi, S.; Rosini, E.; Verga, R.; Pilone, M.S. Properties and applications of microbial D-amino acid oxidases: current state and perspectives (2008), Appl. Microbiol. Biotechnol., 78, 1-16.
[Kawazoe 2007a] Kawazoe, T.; Tsuge, H.; Imagawa, T.; Aki, K.; Kuramitsu, S.; Fukui, K. Structural basis of D-DOPA oxidation by D-amino acid oxidase: altersodiumtive pathway for dopamine biosynthesis (2007), Biochem. Biophys. Res. Commun., 355, 385-391.
[Nidetzky 2007] Nidetzky, B. Stability and stabilization of D-amino acid oxidase from the yeast Trigonopsis variabilis (2007), Biochem. Soc. Trans., 35, 1588-1592.
[Arroyo 2007] Arroyo, M.; Menendez, M.; Garcia, J.L.; Campillo, N.; Hormigo, D.; De la Mata, I.; Castillon, M.P.; Acebal, C. The role of cofactor binding in tryptophan accessibility and conformational stability of His-tagged D-amino acid oxidase from Trigonopsis variabilis (2007), Biochim. Biophys. Acta, 1774, 556-565.
[Boselli 2007] Boselli, A.; Piubelli, L.; Molla, G.; Pilone, M.S.; Pollegioni, L.; Sacchi, S. Investigating the role of active site residues of Rhodotorula gracilis D-amino acid oxidase on its substrate specificity (2007), Biochimie, 89, 360-368.
[Sparey 2008] Sparey, T.; Abeywickrema, P.; Almond, S.; Brandon, N.; Byrne, N.; Campbell, A.; Hutson, P.H.; Jacobson, M.; Jones, B.; Munshi, S.; Pascarella, D.; Pike, A.; Prasad, G.S.; Sachs, N.; Sakatis, M.; Sardana, V.; Venkatraman, S.; Young, M.B. The discovery of fused pyrrole carboxylic acids as novel, potent D-amino acid oxidase (DAO) inhibitors (2008), Bioorg. Med. Chem. Lett., 18, 3386-3391.
[Nahalka 2008] Nahalka, J.; Dib, I.; Nidetzky, B. Encapsulation of Trigonopsis variabilis D-amino acid oxidase and fast comparison of the operational stabilities of free and immobilized preparations of the enzyme (2008), Biotechnol. Bioeng., 99, 251-260.
[Kim 2008] Kim, S.; Kim, N.; Shin, C.; Kim, C. Optimization of culture condition for the production of D-amino acid oxidase in a recombinant Escherichia coli (2008), Biotechnol. Bioprocess Eng., 13, 144-149.
[Wang 2008a] Wang, S.J.; Yu, C.Y.; Lee, C.K.; Chern, M.K.; Kuan, I.C. Subunit fusion of two yeast D-amino acid oxidases enhances their thermostability and resistance to H2O2 (2008), Biotechnol. Lett., 30, 1415-1422.
[Wang 2008b] Wang, S.J.; Yu, C.Y.; Kuan, I.C. Stabilization of native and double D-amino acid oxidases from Rhodosporidium toruloides and Trigonopsis variabilis by immobilization on streptavidin-coated magnetic beads (2008), Biotechnol. Lett., 30, 1973-1981.
[Pollegioni 2007a] Pollegioni, L.; Piubelli, L.; Sacchi, S.; Pilone, M.S.; Molla, G. Physiological functions of D-amino acid oxidases: from yeast to humans (2007), Cell. Mol. Life Sci., 64, 1373-1394.
[Kawazoe 2007b] Kawazoe, T.; Park, H.K.; Iwana, S.; Tsuge, H.; Fukui, K. Human D-amino acid oxidase: an update and review (2007), Chem. Rec., 7, 305-315.
[Pollegioni 2007b] Pollegioni, L.; Sacchi, S.; Caldinelli, L.; Boselli, A.; Pilone, M.S.; Piubelli, L.; Molla, G. Engineering the properties of D-amino acid oxidases by a rational and a directed evolution approach (2007), Curr. Protein Pept. Sci., 8, 600-618.
[Hashimoto 2008] Hashimoto, A.; Konno, R.; Yano, H.; Yoshikawa, M.; Tamaki, R.; Matsumoto, H.; Kobayashi, H. Mice lacking D-amino acid oxidase activity exhibit marked reduction of methamphetamine-induced stereotypy (2008), Eur. J. Pharmacol., 586, 221-225.
[Adage 2008] Adage, T.; Trillat, A.C.; Quattropani, A.; Perrin, D.; Cavarec, L.; Shaw, J.; Guerassimenko, O.; Giachetti, C.; Greco, B.; Chumakov, I.; Halazy, S.; Roach, A.; Zaratin, P. In vitro and in vivo pharmacological profile of AS057278, a selective D-amino acid oxidase inhibitor with potential anti-psychotic properties (2008), Eur. Neuropsychopharmacol., 18, 200-214.
[Chen 2007] Chen, Y.; Chen, W.; Wang, Y.; Huang, M.; Chern, M. Spatiotemporal expression of zebrafish D-amino acid oxidase during early embryogenesis (2007), Fish Physiol. Biochem., 33, 73-80.
[Fang 2008] Fang, J.; Deng, D.; Nakamura, H.; Akuta, T.; Qin, H.; Iyer, A.K.; Greish, K.; Maeda, H. Oxystress inducing antitumor therapeutics via tumor-targeted delivery of PEG-conjugated D-amino acid oxidase (2008), Int. J. Cancer, 122, 1135-1144.
[Sacchi 2008] Sacchi, S.; Bernasconi, M.; Martineau, M.; Mothet, J.P.; Ruzzene, M.; Pilone, M.S.; Pollegioni, L.; Molla, G. pLG72 modulates intracellular D-serine levels through its interaction with D-amino acid oxidase: Effect on schizophrenia susceptibility (2008), J. Biol. Chem., 283, 22244-22256.
[Kuan 2008] Kuan, I.; Liao, R.; Hsieh, H.; Chen, K.; Yu, C. Properties of Rhodotorula gracilis D-amino acid oxidase immobilized on magnetic beads through His-tag (2008), J. Biosci. Bioeng., 105, 110-115.
[Rosini 2008] Rosini, E.; Molla, G.; Rossetti, C.; Pilone, M.S.; Pollegioni, L.; Sacchi, S. A biosensor for all D-amino acids using evolved D-amino acid oxidase (2008), J. Biotechnol., 135, 377-384.
[Iwana 2008] Iwana, S.; Kawazoe, T.; Park, H.K.; Tsuchiya, K.; Ono, K.; Yorita, K.; Sakai, T.; Kusumi, T.; Fukui, K. Chlorpromazine oligomer is a potentially active substance that inhibits human D-amino acid oxidase, product of a susceptibility gene for schizophrenia (2008), J. Enzyme Inhib. Med. Chem., 23, 901-911.
[Ferraris 2008] Ferraris, D.; Duvall, B.; Ko, Y.S.; Thomas, A.G.; Rojas, C.; Majer, P.; Hashimoto, K.; Tsukamoto, T. Synthesis and biological evaluation of D-amino acid oxidase inhibitors (2008), J. Med. Chem., 51, 3357-3359.
[Caligiuri 2008] Caligiuri, A.; DArrigo, P.; Rosini, E.; Pedrocchi-Fantoni, G.; Tessaro, D.; Molla, G.; Servi, S.; Pollegioni, L. Activity of yeast D-amino acid oxidase on aromatic unnatural amino acids (2008), J. Mol. Catal. B, 50, 93-98.
[Yoshikawa 2008] Yoshikawa, M.; Shinomiya, T.; Takayasu, N.; Tsukamoto, H.; Kawaguchi, M.; Kobayashi, H.; Oka, T.; Hashimoto, A. Long-term treatment with morphine increases the D-serine content in the rat brain by regulating the mRNA and protein expressions of serine racemase and D-amino acid oxidase (2008), J. Pharmacol. Sci., 107, 270-276.
[Corvin 2007b] Corvin, A.; Donohoe, G.; McGhee, K.; Murphy, K.; Kenny, N.; Schwaiger, S.; Nangle, J.M.; Morris, D.; Gill, M. D-amino acid oxidase (DAO) genotype and mood symptomatology in schizophrenia (2007), Neurosci. Lett., 426, 97-100.
[Madeira 2008] Madeira, C.; Freitas, M.E.; Vargas-Lopes, C.; Wolosker, H.; Panizzutti, R. Increased brain D-amino acid oxidase (DAAO) activity in schizophrenia (2008), Schizophr. Res., 101, 76-83.
[Mora 2009] Mora, M.F.; Giacomelli, C.E.; Garcia, C.D. Interaction of D-amino acid oxidase with carbon nanotubes: implications in the design of biosensors (2009), Anal. Chem., 81, 1016-1022.
[Liu 2008] Liu, Y.; Li, Q.; Zhu, H.; Yang, J. High soluble expression of D-amino acid oxidase in Escherichia coli regulated by a native promoter (2008), Appl. Biochem. Biotechnol., 158, 313-322.
[Williams 2009] Williams, M. Commentary: genome-based CNS drug discovery: D-amino acid oxidase (DAAO) as a novel target for antipsychotic medications: progress and challenges (2009), Biochem. Pharmacol., 78, 1360-1365.
[Khoronenkova 2008b] Khoronenkova, S.V.; Tishkov, V.I. D-amino acid oxidase: physiological role and applications (2008), Biochemistry (Moscow), 73, 1511-1518.
[Gholizadeh 2009] Gholizadeh, A.; Kohnehrouz, B.B.; Biochemistry (Moscow) 74, 137-144 (2009) Molecular cloning and expression in Escherichia coli of an active fused Zea mays L. D-amino acid oxidase
[Hashimoto 2009] Hashimoto, K.; Fujita, Y.; Horio, M.; Kunitachi, S.; Iyo, M.; Ferraris, D.; Tsukamoto, T. Co-administration of a D-amino acid oxidase inhibitor potentiates the efficacy of D-serine in attenuating prepulse inhibition deficits after administration of dizocilpine (2009), Biol. Psychiatry, 65, 1103-1106.
[Kim 2009] Kim, S.J.; Park, H.W.; Shin, C.H.; Kim, C.W. Establishment of a cryopreservation method for the industrial use of D-amino acid oxidase-overexpressing Escherichia coli (2009), Biosci. Biotechnol. Biochem., 73, 299-303.
[Dib 2008] Dib, I.; Nidetzky, B. The stabilizing effects of immobilization in D-amino acid oxidase from Trigonopsis variabilis (2008), BMC Biotechnol., 8, 72.
[Nguyen 2009] Nguyen, L.P.; Hsu, E.L.; Chowdhury, G.; Dostalek, M.; Guengerich, F.P.; Bradfield, C.A. D-amino acid oxidase generates agonists of the aryl hydrocarbon receptor from D-tryptophan (2009), Chem. Res. Toxicol., 22, 1897-1904.
[Rosini 2009] Rosini, E.; Pollegioni, L.; Ghisla, S.; Orru, R.; Molla, G. Optimization of D-amino acid oxidase for low substrate concentrations - towards a cancer enzyme therapy (2009), FEBS J., 276, 4921-4932.
[Labrie 2009a] Labrie, V.; Wang, W.; Barger, S.W.; Baker, G.B.; Roder, J.C.; Genes Brain Behav. 9, 11-25 (2009) Genetic loss of D-amino acid oxidase activity reverses schizophrenia-like phenotypes in mice
[Duplantier 2009] Duplantier, A.J.; Becker, S.L.; Bohanon, M.J.; Borzilleri, K.A.; Chrunyk, B.A.; Downs, J.T.; Hu, L.Y.; El-Kattan, A.; James, L.C.; Liu, S.; Lu, J.; Maklad, N.; Mansour, M.N.; Mente, S.; Piotrowski, M.A.; Sakya, S.M.; Sheehan, S.; Steyn, S.J.; Strick, C.A.; Williams, V.A.; Zhang, L. Discovery, SAR, and pharmacokinetics of a novel 3-hydroxyquinolin-2(1H)-one series of potent D-amino acid oxidase (DAAO) inhibitors (2009), J. Med. Chem., 52, 3576-3585.
[Ono 2009] Ono, K.; Shishido, Y.; Park, H.K.; Kawazoe, T.; Iwana, S.; Chung, S.P.; Abou El-Magd, R.M.; Yorita, K.; Okano, M.; Watanabe, T.; Sano, N.; Bando, Y.; Arima, K.; Sakai, T.; Fukui, K. Potential pathophysiological role of D-amino acid oxidase in schizophrenia: immunohistochemical and in situ hybridization study of the expression in human and rat brain (2009), J. Neural Transm., 116, 1335-1347.
[Habl 2009] Habl, G.; Zink, M.; Petroianu, G.; Bauer, M.; Schneider-Axmann, T.; von Wilmsdorff, M.; Falkai, P.; Henn, F.A.; Schmitt, A. Increased D-amino acid oxidase expression in the bilateral hippocampal CA4 of schizophrenic patients: a post-mortem study (2009), J. Neural Transm., 116, 1657-1665.
[Smith 2009] Smith, S.M.; Uslaner, J.M.; Yao, L.; Mullins, C.M.; Surles, N.O.; Huszar, S.L.; McNaughton, C.H.; Pascarella, D.M.; Kandebo, M.; Hinchliffe, R.M.; Sparey, T.; Brandon, N.J.; Jones, B.; Venkatraman, S.; Young, M.B.; Sachs, N.; Jacobson, M.A.; Hutson, P.H. The behavioral and neurochemical effects of a novel D-amino acid oxidase inhibitor compound 8 [4H-thieno [3,2-b]pyrrole-5-carboxylic acid] and D-serine (2009), J. Pharmacol. Exp. Ther., 328, 921-930.
[Abou El-Magd 2009] Abou El-Magd, R.; Park, H.; Kawazoe, T.; Iwana, S.; Ono, K.; Chung, S.; Miyano, M.; Yorita, K.; Sakai, T.; Fukui, K.; J. Psychopharmacol. (Oxford) 2009, 1-13 (2009) The effect of risperidone on D-amino acid oxidase activity as a hypothesis for a novel mechanism of action in the treatment of schizophrenia
[Tojo 2009] Tojo, Y.; Hamase, K.; Konno, R.; Koyanagi, S.; Ohdo, S.; Zaitsu, K. Simple and rapid genotyping of D-amino acid oxidase gene recognizing a crucial variant in the ddY strain using microchip electrophoresis (2009), J. Sep. Sci., 32, 430-436.
[Verrall 2009] Verrall, L.; Burnet, P.W.; Betts, J.F.; Harrison, P.J. The neurobiology of D-amino acid oxidase and its involvement in schizophrenia (2009), Mol. Psychiatry, 15, 122-137.
[Wirgenes 2009] Wirgenes, K.V.; Djurovic, S.; Agartz, I.; Jonsson, E.G.; Werge, T.; Melle, I.; Andreassen, O.A. Dysbindin and D-amino-acid-oxidase gene polymorphisms associated with positive and negative symptoms in schizophrenia (2009), Neuropsychobiology, 60, 31-36.
[Romano 2009] Romano, D.; Molla, G.; Pollegioni, L.; Marinelli, F. Optimization of human D-amino acid oxidase expression in Escherichia coli (2009), Protein Expr. Purif., 68, 72-78.
[Caldinelli 2009] Caldinelli, L.; Molla, G.; Sacchi, S.; Pilone, M.S.; Pollegioni, L. Relevance of weak flavin binding in human D-amino acid oxidase (2009), Protein Sci., 18, 801-810.
[Zain 2010] Zain, Z.M.; ONeill, R.D.; Lowry, J.P.; Pierce, K.W.; Tricklebank, M.; Dewa, A.; Ab Ghani, S. Development of an implantable D-serine biosensor for in vivo monitoring using mammalian D-amino acid oxidase on a poly (o-phenylenediamine) and Nafion-modified platinum-iridium disk electrode (2010), Biosens. Bioelectron., 25, 1454-1459.
[Katane 2010b] Katane, M.; Saitoh, Y.; Seida, Y.; Sekine, M.; Furuchi, T.; Homma, H.; Chem. Biodivers. 7, 1424-1434 (2010) Comparative characterization of three D-aspartate oxidases and one D-amino acid oxidase from Caenorhabditis elegans
[Saam 2010] Saam, J.; Rosini, E.; Molla, G.; Schulten, K.; Pollegioni, L.; Ghisla, S. O2 reactivity of flavoproteins: dynamic access of dioxygen to the active site and role of a H+ relay system in D-amino acid oxidase (2010), J. Biol. Chem., 285, 24439-24446.
[Abad 2010] Abad, S.; Nahalka, J.; Bergler, G.; Arnold, S.A.; Speight, R.; Fotheringham, I.; Nidetzky, B.; Glieder, A. Stepwise engineering of a Pichia pastoris D-amino acid oxidase whole cell catalyst (2010), Microb. Cell Fact., 9, 24.
[Wong 2010] Wong, K.S.; Fong, W.P.; Tsang, P.W. A single Phe54Tyr substitution improves the catalytic activity and thermostability of Trigonopsis variabilis D-amino acid oxidase (2010), New Biotechnol., 27, 78-84.
[Caldinelli 2010] Caldinelli, L.; Molla, G.; Bracci, L.; Lelli, B.; Pileri, S.; Cappelletti, P.; Sacchi, S.; Pollegioni, L. Effect of ligand binding on human D-amino acid oxidase: implications for the development of new drugs for schizophrenia treatment (2010), Protein Sci., 19, 1500-1512.
[Tan 2011] Tan, Q.; Zhang, Y.; Wei, D. Characterization and stability of D-amino acid oxidase and catalase within the permeabilized recombinant Pichia pastoris cells (2011), Afr. J. Biotechnol., 10, 19153-19160.
[Sacchi 2012] Sacchi, S.; Caldinelli, L.; Cappelletti, P.; Pollegioni, L.; Molla, G. Structure-function relationships in human D-amino acid oxidase (2012), Amino Acids, 43, 1833-1850.
[Miyoshi 2012] Miyoshi, Y.; Konno, R.; Sasabe, J.; Ueno, K.; Tojo, Y.; Mita, M.; Aiso, S.; Hamase, K. Alteration of intrinsic amounts of D-serine in the mice lacking serine racemase and D-amino acid oxidase (2012), Amino Acids, 43, 1919-1931.
[Komarova 2012] Komarova, N.V.; Golubev, I.V.; Khoronenkova, S.V.; Chubar, T.A.; Tishkov, V.I.; Biochemistry 77, 1181-1189 (2012) Engineering of substrate specificity of D-amino acid oxidase from the yeast Trigonopsis variabilis: directed mutagenesis of Phe258 residue
[Raje 2013] Raje, M.; Hin, N.; Duvall, B.; Ferraris, D.V.; Berry, J.F.; Thomas, A.G.; Alt, J.; Rojas, C.; Slusher, B.S.; Tsukamoto, T. Synthesis of kojic acid derivatives as secondary binding site probes of D-amino acid oxidase (2013), Bioorg. Med. Chem. Lett., 23, 3910-3913.
[Soma 2013] Soma, H.; Furuya, R.; Kaneko, R.; Tsukamoto, A.; Sirasu, K.; Tanigawa, M.; Nagata, Y. D-Amino acid oxidase and presence of D-proline in Xenopus laevis (2013), Comp. Biochem. Physiol. B, 166, 165-171.
[Kopf 2011] Kopf, J.; Hormigo, D.; Garcia, J.L.; Acebal, C.; de la Mata, I.; Arroyo, M. Inhibition of recombinant d-amino acid oxidase from Trigonopsis variabilis by salts (2011), Enzyme Res., 2011, 158541.
[Frattini 2011] Frattini, L.F.; Piubelli, L.; Sacchi, S.; Molla, G.; Pollegioni, L. Is rat an appropriate animal model to study the involvement of D-serine catabolism in schizophrenia? Insights from characterization of D-amino acid oxidase (2011), FEBS J., 278, 4362-4373.
[Hondo 2013] Hondo, T.; Warizaya, M.; Niimi, T.; Namatame, I.; Yamaguchi, T.; Nakanishi, K.; Hamajima, T.; Harada, K.; Sakashita, H.; Matsumoto, Y.; Orita, M.; Takeuchi, M. 4-Hydroxypyridazin-3(2H)-one derivatives as novel D-amino acid oxidase inhibitors (2013), J. Med. Chem., 56, 3582-3592.
[Gisby 2012] Gisby, M.F.; Mudd, E.A.; Day, A.; Plant Physiol. 160, 2219-2226 (2012) Growth of transplastomic cells expressing D-amino acid oxidase in chloroplasts is tolerant to D-alanine and inhibited by D-valine
[Hou 2013] Hou, J.; Liu, Y.; Li, Q.; Yang, J. High activity expression of D-amino acid oxidase in Escherichia coli by the protein expression rate optimization (2013), Protein Expr. Purif., 88, 120-126.
[Pollegioni 2011] Pollegioni, L.; Molla, G. New biotech applications from evolved D-amino acid oxidases (2011), Trends Biotechnol., 29, 276-283.
[Ou 2015] Ou, Q.; Liu, Y.; Deng, J.; Chen, G.; Yang, Y.; Shen, P.; Wu, B.; Jiang, C. A novel D-amino acid oxidase from a contaminated agricultural soil metagenome and its characterization (2015), Antonie van Leeuwenhoek, 107, 1615-1623 .
[Luks 2017] Luks, L.; Sacchi, S.; Pollegioni, L.; Dietrich, D.R. Novel insights into renal D-amino acid oxidase accumulation propiverine changes DAAO localization and peroxisomal size in vivo (2017), Arch. Toxicol., 91, 427-437 .
[Sacchi 2013] Sacchi, S. D-Serine metabolism new insights into the modulation of D-amino acid oxidase activity (2013), Biochem. Soc. Trans., 41, 1551-1556 .
[Hin 2016] Hin, N.; Duvall, B.; Berry, J.F.; Ferraris, D.V.; Rais, R.; Alt, J.; Rojas, C.; Slusher, B.S.; Tsukamoto, T. D-Amino acid oxidase inhibitors based on the 5-hydroxy-1,2,4-triazin-6(1H)-one scaffold (2016), Bioorg. Med. Chem. Lett., 26, 2088-2091 .
[Xie 2016] Xie, D.; Lu, J.; Xie, J.; Cui, J.; Li, T.F.; Wang, Y.C.; Chen, Y.; Gong, N.; Li, X.Y.; Fu, L.; Wang, Y.X. Discovery and analgesic evaluation of 8-chloro-1,4-dihydropyrido[2,3-b]pyrazine-2,3-dione as a novel potent D-amino acid oxidase inhibitor (2016), Eur. J. Med. Chem., 117, 19-32 .
[Du 2015] Du, K.; Sun, J.; Song, X.; Song, C.; Feng, W. Enhancement of the solubility and stability of D-amino acid oxidase by fusion to an elastin like polypeptide (2015), J. Biotechnol., 212, 50-55 .
[Hopkins 2013] Hopkins, S.C.; Heffernan, M.L.; Saraswat, L.D.; Bowen, C.A.; Melnick, L.; Hardy, L.W.; Orsini, M.A.; Allen, M.S.; Koch, P.; Spear, K.L.; Foglesong, R.J.; Soukri, M.; Chytil, M.; Fang, Q.K.; Jones, S.W.; Varney, M.A.; Panatier, A.; Oliet, S.H.; Pollegioni, L.; Piubelli, L.; Molla, G.; Nardini, M.; Large, T.H. Structural, kinetic, and pharmacodynamic mechanisms of D-amino acid oxidase inhibition by small molecules (2013), J. Med. Chem., 56, 3710-3724 .
[Hin 2015] Hin, N.; Duvall, B.; Ferraris, D.; Alt, J.; Thomas, A.G.; Rais, R.; Rojas, C.; Wu, Y.; Wozniak, K.M.; Slusher, B.S.; Tsukamoto, T. 6-Hydroxy-1,2,4-triazine-3,5(2H,4H)-dione derivatives as novel D-amino acid oxidase inhibitors (2015), J. Med. Chem., 58, 7258-7272 .
[Notarangelo 2015] Notarangelo, F.M.; Wang, X.D.; Horning, K.J.; Schwarcz, R. Role of D-amino acid oxidase in the production of kynurenine pathway metabolites from D-tryptophan in mice (2015), J. Neurochem., 136, 804-814.
[Han 2015] Han, H.; Zhu, B.; Fu, X.; You, S.; Wang, B.; Li, Z.; Zhao, W.; Peng, R.; Yao, Q. Overexpression of D-amino acid oxidase from Bradyrhizobium japonicum, enhances resistance to glyphosate in Arabidopsis thaliana (2015), Plant Cell Rep., 34, 2043-2051 .
[Liu 2017] Liu, Q.; Chen, L.; Zhang, Z.; Du, B.; Xiao, Y.; Yang, K.; Gong, L.; Wu, L.; Li, X.; He, Y. pH-Dependent enantioselectivity of D-amino acid oxidase in aqueous solution (2017), Sci. Rep., 7, 2994 .
[Jiang 2017] Jiang, J.F.; Qiao, J.; Mu, X.Y.; Moon, M.H.; Qi, L. Fabrication of enzyme reactor utilizing magnetic porous polymer membrane for screening D-amino acid oxidase inhibitors (2017), Talanta, 165, 251-257 .
[Yasukawa 2020] Yasukawa, K.; Kawahara, N.; Motojima, F.; Nakano, S.; Asano, Y. Porcine kidney D-amino acid oxidase-derived R-amine oxidases with new substrate specificities (2020), Enzymes, 47, 117-136 .
[Rosini 2017] Rosini, E.; Caldinelli, L.; Piubelli, L. Assays of D-amino acid oxidase activity (2017), Front. Mol. Biosci., 4, 102 .